Dyskeratosis Congenita, Autosomal Recessive
Organism: Homo sapiens
Source: DisGeNet, disease

Members (2):
NHP2, NOP10